Reaction: H(+) + 9,10-phenanthroquinone + NADPH = NADP(+) + phenanthrene-9,10-diol
Mass and charge balanced.
Compounds:
- H(+) (MNXM1; mnx:PROTON), H, charge 1, SMILES [H+]
- 9,10-phenanthroquinone (MNXM39499; chebi:37454), C14H8O2, charge 0, SMILES O=C1C(=O)C2=C(C=CC=C2)C2=CC=CC=C12
- NADPH (MNXM738702; chebi:57783), C21H26N7O17P3, charge -4, SMILES NC(=O)C1=CN([C@@H]2O[C@H](COP(=O)([O-])OP(=O)([O-])OC[C@H]3O[C@@H](N4C=NC5=C4N=CN=C5N)[C@H](OP(=O)([O-])[O-])[C@@H]3O)[C@@H](O)[C@H]2O)C=CC1
- NADP(+) (MNXM5; chebi:58349), C21H25N7O17P3, charge -3, SMILES NC(=O)C1=CC=C[N+]([C@@H]2O[C@H](COP(=O)([O-])OP(=O)([O-])OC[C@H]3O[C@@H](N4C=NC5=C4N=CN=C5N)[C@H](OP(=O)([O-])[O-])[C@@H]3O)[C@@H](O)[C@H]2O)=C1
- phenanthrene-9,10-diol (MNXM74875; chebi:20814), C14H10O2, charge 0, SMILES OC1=C(O)C2=CC=CC=C2C2=CC=CC=C21

The same reaction in each source database:
- Rhea: 9,10-phenanthroquinone + NADPH + H(+) = phenanthrene-9,10-diol + NADP(+)
- SABIO-RK: H+ + NADPH + 9,10-Phenanthroquinone = NADP+ + Phenanthrene-9,10-diol

Names: sepiapterin reductase (L-erythro-7,8-dihydrobiopterin forming); carbonyl reductase (NADPH); prostaglandin-F synthase; alcohol dehydrogenase (NADP(+)); 3(or 17)alpha-hydroxysteroid dehydrogenase; aldose reductase; 3alpha-hydroxysteroid dehydrogenase (Re-specific); 1,5-anhydro-D-fructose reductase; 3alpha-hydroxysteroid 3-dehydrogenase (Si-specific); 17beta-estradiol 17-dehydrogenase; succinic semialdehyde reductase; trans-1,2-dihydrobenzene-1,2-diol dehydrogenase
EC numbers: 1; 1.1.1; 1.1.1.153 (sepiapterin reductase (L-erythro-7,8-dihydrobiopterin forming)); 1.1.1.184 (carbonyl reductase (NADPH)); 1.1.1.188 (prostaglandin-F synthase); 1.1.1.2 (alcohol dehydrogenase (NADP(+))); 1.1.1.209 (3(or 17)alpha-hydroxysteroid dehydrogenase); 1.1.1.21 (aldose reductase); 1.1.1.213 (3alpha-hydroxysteroid dehydrogenase (Re-specific)); 1.1.1.263 (1,5-anhydro-D-fructose reductase); 1.1.1.50 (3alpha-hydroxysteroid 3-dehydrogenase (Si-specific)); 1.1.1.62 (17beta-estradiol 17-dehydrogenase); 1.1.1.n11 (succinic semialdehyde reductase); 1.3.1.20 (trans-1,2-dihydrobenzene-1,2-diol dehydrogenase)
Source identifiers: Rhea 63488, SABIO-RK 7755
MetaNetX MNXR133448
